Drug group: Pethidine
KEGG drug group DG00816

## Class
Neuropsychiatric agent
DG01564  Opioid receptor agonist
DG01563  mu-Opioid receptor agonist
Analgesic
DG01984  Opioid analgesics

## Members
D08343  Pethidine (INN)
D01383  Meperidine hydrochloride (USP); Pethidine hydrochloride (JP19)  <JP/US>

## Comment
ATC code: N02AB02
